ACTRT3
Organism: Homo sapiens
Identifier: Q9BYD9
Protein name: Actin-related protein T3

Regulation collected from pathway and interaction resources:
1. AR (Androgen receptor) regulates transcription of ACTRT3 [HTRIdb; PMID 20610535]
2. E2F4 (Transcription factor E2F4) regulates transcription of ACTRT3 [HTRIdb; PMID 17531812]
3. FOXP3 (Forkhead box protein P3) regulates transcription of ACTRT3 [HTRIdb; PMID 20554955]

Intercellular roles and location: intracellular